Muscle protein regulation through the mTOR pathway
Mechanisms of muscle repair after peripheral nerve injury by electrical stimulation combined with blood flow restriction training. Xiaolei Chu, et al. Sports Med Health Sci. 2025 May;7(3). PMC11846447, F4

Schematic representation of muscle protein regulation through the mTOR pathway.Abbreviations: 4E-BP1, eukaryotic initiation factor 4E binding protein 1; Akt(PKB), protein kinase B; BFR, Blood Flow Restriction; ES, Electrical Stimulation; FT, fast-twitch muscle fibers; GH, Growth Hormone; IGF-1, Insulin-like growth factor-1; mTOR, mechanistic target of rapamycin; mTORC1, mTOR Complex 1; mTORC2, mTOR Complex 2; PI3K, phosphatidylinositol 3-kinase; S6K, ribosomal protein S6 Kinase.Mechanical tension and metabolic stress induced by blood flow restriction training leads to activation of PI3K, which in turn activates Akt; Akt further directly activates mTORC1 through phosphorylation and inhibition of TSC2. mTORC1 activation marks the initiation of protein synthesis because mTORC1 phosphorylates its downstream effector molecules 4E-BP1 and S6K1. 4E-BP1 phosphorylation by mTORC1 initiates translation initiation; S6K1 activates ribosomal protein S6 after phosphorylation by mTORC1. Phosphorylation of 4E-BP1 by mTORC1 initiates translation initiation; after S6K1 is phosphorylated by mTORC1, S6K1 activates ribosomal protein S6, which increases the translation efficiency of mRNA and promotes protein synthesis. Electrical stimulation also promotes muscle protein synthesis via the AKT/mTOR pathway, and also inhibits the FoxO transcription factor by reducing its nuclear translocation, thereby inhibiting the activity of the ubiquitin-proteasome pathway, which reduces the expression of genes related to protein hydrolysis and inhibits protein catabolism

Possible Homo sapiens genes, matched automatically to the figure's text: MTOR, IGF1, IRS1, TSC2, RPS6
